Candidate Homo sapiens genes, from OCR of the figure and alias matching: AMELX, TPM2, IGHD4-11, ZBP1, SPG7, CPM, UCN2, CDAN1, DLAT, KLK3, SH2B2

Caption: Schematic representation of multifarious antibacterial mode of action for α-MG. (1) α-MG shows electrostatic interaction with negatively charged bacterial membrane, where it binds with the bacterial inner membrane (2) in which, the strong hydrophobic interaction with lipid alkyl chain of cytoplasmic membrane might be the major driving force for the rapid bactericidal property. Further, α-MG interacts with the transmembrane precursor proteins via hydrogen bonding. (3) The downregulation of YidC2, SecA, FtsY, and MscL has evidenced that α-MG thwart the cytoplasmic membrane integrity. (4) The downregulation of dltA inhibits D-alanylation of anomeric teichoic acids and hence, the development of resistance against α-MG has been aborted. (5) TagG, a part of two component ABC transporter which exports the anomeric polyglycerophosphate chains (TAs) from cytoplasm. Inhibition of tagG shows that teichoic acid biosynthetic pathway has also been affected, because tagG is localized in cytoplasmic membrane. This might possibly due to the loss of cytoplasmic membrane integrity which resulted in decreased export of teichoic acids from cytoplasm. (6) DNA replication and mismatch repair mechanism has been downregulated upon α-MG treatment. (7) α-MG also inhibited fatty acid biosynthesis pathway (8) α-MG also enhanced the expression of heat shock proteins. (9) α-MG has also shown to increase the genes involved in oxidative stress response. CPM, cytoplasmic membrane; PGN, peptidoglycan.
Paper: Deciphering the Antibacterial Mode of Action of Alpha-Mangostin on Staphylococcus epidermidis RP62A Through an Integrated Transcriptomic and Proteomic Approach. Murugesan Sivaranjani, et al. Front Microbiol. 2019;10:150. PMC6372523, F7
Pathway figure: Schematic representation of multifarious antibacterial mode of action for Alpha-MG
